# FAUTEUX_SILICON_INFECTED-ERYSIPHE-CICHORACEARUM_UP

Organism: Arabidopsis thaliana
Source: PlantGSEA

Up-regulated (1.5-fold change, p = 0.01) by silicon supply in Arabidopsis plants infected with Erysiphe cichoracearum (Table S1 PubmedID:17082308)

The role and essentiality of silicon (Si) in plant biology have been debated for >150 years despite numerous reports describing its beneficial properties. To obtain unique insights regarding the effect of Si on plants, we performed a complete transcriptome analysis of both control and powdery mildew-stressed Arabidopsis plants, with or without Si application, using a 44K microarray. Surprisingly, the expression of all but two genes was unaffected by Si in control plants, a result contradicting reports of a possible direct effect of Si as a fertilizer. In contrast, inoculation of plants, treated or not with Si, altered the expression of a set of nearly 4,000 genes. After functional categorization, many of the up-regulated genes were defense-related, whereas a large proportion of down-regulated genes were involved in primary metabolism. Regulated defense genes included R genes, stress-related transcription factors, genes involved in signal transduction, the biosynthesis of stress hormones (SA, JA, ethylene), and the metabolism of reactive oxygen species. In inoculated plants treated with Si, the magnitude of down-regulation was attenuated by >25%, an indication of stress alleviation. Our results demonstrate that Si treatment had no effect on the metabolism of unstressed plants, suggesting a nonessential role for the element but that it has beneficial properties attribuTable to modulation of a more efficient response to pathogen stress.

Genes (91):
LHCA4, AT3G61080, LHCB2.3, PETE1, AT3G05730, AT1G16080, CYP71A25, AT2G35260, AT3G15570, AT5G19940, CA2, AT1G33811, AT2G27680, PORA, AOR, GS2, LHCA1, CP31B, LHCB5, AT1G73600, FBA1, CSP41A, LrgB, AT2G29290, 2-Cys Prx B,
GOX2, AT1G62190, PEPC1, emb2394, TGG1, HCEF1, RBCS3B, AT1G32470, bHLH39, PSAE-1, AT4G01150, FBA5, AT3G10720, PTAC16, PSBQA, PSB28, GER1, PSBP-1, SPS1, AT5G65220, AT1G11860, CRB, NDF5, AT1G68570, GLDP1,
CGLD27, AT1G64680, FRO6, LHCA3, NdhU, AT3G48420, LHCB3, HPR, FAD8, AT1G74470, TL29, NPQ4, RBCS2B, AT3G50685, FBA2, GAPB, HCF136, XPL1, AT1G35420, NAC090, RXW8, LHCB6, SHM1, LHB1B2, AT3G11630,
CA1, AT5G05250, PnsB3, AT5G17670, AT5G42070, GDCH, RCA, PTAC5, PnsL4, AT2G36145, RBCS1B, CAB2, ACP4, CHLI1, LHCB4.3, GAPA-2

Authors: Liming Lai and Xijin Ge
Collection: Literature
